Atad3a: innate immunity interactions
Curated in InnateDB. Organism: Mus musculus.

Eed interacts with Atad3a (physical association). coimmunoprecipitation, stem cell, embryo, PMID 24457600; affinity chromatography technology, PMID 24457600